Compound: Benzyl nicotinate
KEGG compound C12865
Also called: Nicotinic acid benzyl ester

## Properties
Formula: C13H11NO2
Exact mass: 213.0790
Mol weight: 213.23

## Comment
Same as: D01419

## Cross-references
CAS: 94-44-0
PubChem: 583254
ChEBI: 31268
PDB-CCD: 0OM[PDBj]
NIKKAJI: J60.115B
